Pathway figure: Role of adenosine receptors in osteoclast differentiation
Paper: Regulation of bone and cartilage by adenosine signaling. Lauren C. Strazzulla, et al. Purinergic Signal. 2016 Dec;12(4):583-593. PMC5124004, Fig. 2

Caption: Role of adenosine receptors in osteoclast differentiation. Activation of A2AR inhibits osteoclast differentiation by blocking NFkB nuclear translocation through activation of the PKA/ERK1/2 pathway. A1R activation promotes osteoclast differentiation by induction of NFkB nuclear translocation, and formation of TRAF6-TAK1 complex. Less is known about the role of A2BR and A3R in osteoclast differentiation
